pathway: Sulfur Metabolism

ModelSEED model template for fungi. Each reaction is followed by the functional roles that bring it into a model.

H2O + Adenosine 3-5-bisphosphate => Phosphate + AMP (rxn00137; conditional)
  requires: 3'(2'),5'-bisphosphate nucleotidase (EC 3.1.3.7)
H2O + LACT <=> D-Glucose + Galactose (rxn00816; conditional)
  requires: Beta-galactosidase large subunit (EC 3.2.1.23) OR Beta-galactosidase (EC 3.2.1.23) OR Beta-galactosidase small subunit (EC 3.2.1.23) OR beta-galactosidase (EC 3.2.1.23)
3 H2O + H2S + 3 Oxidizedferredoxin <=> 6 H+ + Sulfite + 3 Reducedferredoxin (rxn05902; conditional)
  requires: Ferredoxin--sulfite reductase, bacillial type (EC 1.8.7.1) OR Ferredoxin--sulfite reductase (EC 1.8.7.1) OR Ferredoxin--sulfite reductase, actinobacterial type (EC 1.8.7.1)
H2O [inside] + ATP [inside] + Nitrate [outside] => ADP [inside] + Phosphate [inside] + H+ [inside] + Nitrate [inside] (rxn05171; conditional)
  requires: ABC-type nitrate/sulfonate/bicarbonate transport systems, periplasmic components
H2O [inside] + ATP [inside] + Taurine [outside] => ADP [inside] + Phosphate [inside] + H+ [inside] + Taurine [inside] (rxn05172; conditional)
  requires: (Alkanesulfonates-binding protein AND Alkanesulfonates ABC transporter ATP-binding protein AND Alkanesulfonates transport system permease protein) OR ABC-type nitrate/sulfonate/bicarbonate transport systems, periplasmic components OR Taurine transport ATP-binding protein tauB OR Taurine-binding periplasmic protein tauA OR Taurine transport system permease protein tauC
O2 + Taurine + FMNH2 => H2O + FMN + Sulfite + Aminoacetaldehyde (rxn05737; conditional)
  requires: Alkanesulfonate monooxygenase (EC 1.14.14.5)
H2O [inside] + ATP [inside] + butanesulfonate [outside] => ADP [inside] + Phosphate [inside] + H+ [inside] + butanesulfonate [inside] (rxn05512; conditional)
  requires: Alkanesulfonates-binding protein AND Alkanesulfonates ABC transporter ATP-binding protein AND Alkanesulfonates transport system permease protein
O2 + FMNH2 + butanesulfonate => H2O + FMN + Sulfite + Butanal (rxn08470; conditional)
  requires: Alkanesulfonate monooxygenase (EC 1.14.14.5)
H2O [inside] + ATP [inside] + ethanesulfonate [outside] => ADP [inside] + Phosphate [inside] + H+ [inside] + ethanesulfonate [inside] (rxn05552; conditional)
  requires: Alkanesulfonates-binding protein AND Alkanesulfonates ABC transporter ATP-binding protein AND Alkanesulfonates transport system permease protein
O2 + FMNH2 + ethanesulfonate => H2O + FMN + Acetaldehyde + Sulfite (rxn08469; conditional)
  requires: Alkanesulfonate monooxygenase (EC 1.14.14.5)
H2O [inside] + ATP [inside] + hexanesulfonate [outside] => ADP [inside] + Phosphate [inside] + H+ [inside] + hexanesulfonate [inside] (rxn05585; conditional)
  requires: Alkanesulfonates-binding protein AND Alkanesulfonates ABC transporter ATP-binding protein AND Alkanesulfonates transport system permease protein
O2 + FMNH2 + hexanesulfonate => H2O + FMN + Sulfite + hexanal (rxn10067; conditional)
  requires: Alkanesulfonate monooxygenase (EC 1.14.14.5)
H2O [inside] + ATP [inside] + Isethionate [outside] => ADP [inside] + Phosphate [inside] + H+ [inside] + Isethionate [inside] (rxn05594; conditional)
  requires: Alkanesulfonates-binding protein AND Alkanesulfonates ABC transporter ATP-binding protein AND Alkanesulfonates transport system permease protein
O2 + FMNH2 + Isethionate => H2O + FMN + Sulfite + Glycolaldehyde (rxn08467; conditional)
  requires: Alkanesulfonate monooxygenase (EC 1.14.14.5)
H2O [inside] + ATP [inside] + L-Cysteate [outside] => ADP [inside] + Phosphate [inside] + H+ [inside] + L-Cysteate [inside] (rxn05599; conditional)
  requires: Alkanesulfonates-binding protein AND Alkanesulfonates ABC transporter ATP-binding protein AND Alkanesulfonates transport system permease protein
H2O [inside] + ATP [inside] + MOPS [outside] => ADP [inside] + Phosphate [inside] + H+ [inside] + MOPS [inside] (rxn05620; conditional)
  requires: Alkanesulfonates-binding protein AND Alkanesulfonates ABC transporter ATP-binding protein AND Alkanesulfonates transport system permease protein
H2O [inside] + ATP [inside] + methanesulfonate [outside] => ADP [inside] + Phosphate [inside] + H+ [inside] + methanesulfonate [inside] (rxn05621; conditional)
  requires: Alkanesulfonates-binding protein AND Alkanesulfonates ABC transporter ATP-binding protein AND Alkanesulfonates transport system permease protein
H2O [inside] + ATP [inside] + Sulfoacetate [outside] => ADP [inside] + Phosphate [inside] + H+ [inside] + Sulfoacetate [inside] (rxn05656; conditional)
  requires: Alkanesulfonates-binding protein AND Alkanesulfonates ABC transporter ATP-binding protein AND Alkanesulfonates transport system permease protein
O2 + FMNH2 + Sulfoacetate => H2O + Glyoxalate + FMN + Sulfite (rxn08471; conditional)
  requires: Alkanesulfonate monooxygenase (EC 1.14.14.5)